MNXR183199: reaction in the MetaNetX namespace

Reaction: thiamine diphosphate (MNXM256) + [Dihydrolipoyllysine-residue (2-methylpropanoyl)transferase] S-(2-methylpropanoyl)dihydrolipoyllysine (MNXM737323) = 2-methyl-1-hydroxypropylthiamine diphosphate (MNXM739354) + Enzyme N6-(lipoyl)lysine (MNXM741255)
Not balanced or not checked.
Compounds:
- thiamine diphosphate (MNXM256; chebi:58937), C12H16N4O7P2S, charge -2, SMILES CC1=NC(N)=C(C[N+]2=CSC(CCOP(=O)([O-])OP(=O)([O-])[O-])=C2C)C=N1
- [Dihydrolipoyllysine-residue (2-methylpropanoyl)transferase] S-(2-methylpropanoyl)dihydrolipoyllysine (MNXM737323; chebi:80222), C12H22NO2S2*, charge 0, SMILES [*]NC(=O)CCCCC(S)CCSC(=O)C(C)C
- 2-methyl-1-hydroxypropylthiamine diphosphate (MNXM739354; chebi:48522), C16H27N4O8P2S, charge 1, SMILES CC1=NC=C(C[N+]2=C(C(O)C(C)C)SC(CCOP(=O)(O)OP(=O)(O)O)=C2C)C(N)=N1
- Enzyme N6-(lipoyl)lysine (MNXM741255; seedM:cpd19171), C8H14NOS2*, charge 0, SMILES [*]NC(=O)CCCCC1CCSS1

The same reaction in each source database:
- ModelSEED rxn39826: 2-Methyl-1-hydroxypropyl-TPP + Enzyme N6-(lipoyl)lysine = TPP + [Dihydrolipoyllysine-residue (2-methylpropanoyl)transferase] S-(2-methylpropanoyl)dihydrolipoyllysine
